adenosylcobinamide hydrolase
EC 3.5.1.90
Class: Hydrolases > Acting on carbon-nitrogen bonds, other than peptide bonds > In linear amides
Systematic name: adenosylcobinamide amidohydrolase
Also called: CbiZ; AdoCbi amidohydrolase

[Reaction]
adenosylcobinamide + H2O = adenosylcobyric acid + (R)-1-aminopropan-2-ol

[Reactions in KEGG]
Adenosyl cobyrinate hexaamide + (R)-1-Aminopropan-2-ol <=> Adenosyl cobinamide + H2O (R05226)

[Substrates]
adenosylcobinamide; H2O

[Products]
adenosylcobyric acid; (R)-1-aminopropan-2-ol

[Pathways]
Porphyrin metabolism (map00860)
Metabolic pathways (map01100)

[Comment]
Involved in the salvage pathway of cobinamide in archaea. Archaea convert adenosylcobinamide (AdoCbi) into adenosylcobinamide phosphate (AdoCbi-P) in two steps. First, the amidohydrolase activity of CbiZ cleaves off the aminopropanol moiety of AdoCbi yielding adenosylcobyric acid (AdoCby); second, AdoCby is converted into AdoCbi-P by the action of EC 6.3.1.10, adenosylcobinamide-phosphate synthase (CbiB).

[Orthologs]
adenosylcobinamide hydrolase (cbiZ, K08260)

[History]
EC 3.5.1.90 created 2004

[References]
Woodson JD and Escalante-Semerena JC. CbiZ, an amidohydrolase enzyme required for salvaging the coenzyme B12 precursor cobinamide in archaea. Proc Natl Acad Sci U S A 101:3591-6 (2004) PMID:14990804
